Complex: Ush2A-Gpr98-Whrn-Pdzd7 complex
Species: Mus musculus
Database: CORUM
Disease: OMIM:276901 Usher syndrome, type 2A (PMID: 25406310).
Purification: pull down
Reference: PMID 25406310

Subunits (4):
- Adgrv1 (adhesion G protein-coupled receptor V1): G-protein coupled receptor 98
- Ush2a (usherin): Usherin
- Pdzd7 (PDZ domain containing 7): Pdzd7 protein
- Whrn (whirlin): Whirlin
